A lipid-related gene of Saccharomyces cerevisiae S288c (LIPID MAPS Proteome Database).

EC Number: 2.4.1.25
Catalytic Activity: Hydrolysis of (1->6)-alpha-D-glucosidic branch linkages in glycogen phosphorylase limit dextrin.
Catalytic Activity: Transfers a segment of a (1->4)-alpha-D-glucan to a new position in an acceptor, which may be glucose or a (1->4)-alpha-D-glucan.
Enzyme Regulation: Activity is inhibited by IGD1. {ECO:0000269 PubMed:21585652}.
Function: Multifunctional enzyme acting as 1,4-alpha-D-glucan:1,4- alpha-D-glucan 4-alpha-D-glycosyltransferase and amylo-1,6- glucosidase in glycogen degradation. {ECO:0000269 PubMed:11094287, ECO:0000269 PubMed:21585652}.
Similarity: Belongs to the glycogen debranching enzyme family. {ECO:0000305}.
Subcellular Location: Mitochondrion {ECO:0000269 PubMed:14562095}. Cytoplasm {ECO:0000269 PubMed:14562095}.
Subunit: Interacts with IGD1. {ECO:0000269 PubMed:21585652}.
KEGG pathways: Metabolic pathways
BioCyc pathways: glycogen degradation
Reactome pathways: Glycogen breakdown (glycogenolysis)
GO function: 4-alpha-glucanotransferase activity (IDA); amylo-alpha-1,6-glucosidase activity (IDA)
GO process: glycogen biosynthetic process (IEA); glycogen catabolic process (IMP)
GO component: mitochondrion (IEA)
Domains: Eukaryotic glycogen debranching enzyme, N-terminal domain; Glycogen debranching enzyme; Glycogen debranching enzyme, metazoa; Glycoside hydrolase superfamily; Glycoside hydrolase, catalytic domain; Six-hairpin glycosidase-like

Name of this entry: GDB1, bifunctional 4-alpha-glucanotransferase/amylo-alpha-1,6-glucosidase (Saccharomyces cerevisiae S288c).